OptFlux repository model iAL1006: Transport, mitochondrial membrane
Organism: an organism that the file does not name
79 reactions and 10 genes.

1. tridecanoylcarnitine/carnitine mitochondrial shuttle
   tridecanoylcarnitine_C20H40NO4 [cytosol] + carnitine_C7H15NO3 [mitochondria] -> carnitine_C7H15NO3 [cytosol] + tridecanoylcarnitine_C20H40NO4 [mitochondria]
   Genes: Pc22g00520

2. propionylcarnitine/carnitine mitochondrial shuttle
   propionylcarnitine_C10H19NO4 [cytosol] + carnitine_C7H15NO3 [mitochondria] <-> carnitine_C7H15NO3 [cytosol] + propionylcarnitine_C10H19NO4 [mitochondria]
   Genes: Pc22g00520

3. tetrahydrofolate mitochondrial permease
   tetrahydrofolate_C19H23N7O6 [cytosol] <-> tetrahydrofolate_C19H23N7O6 [mitochondria]

4. undecanoylcarnitine/carnitine mitochondrial shuttle
   undecanoylcarnitine_C18H36NO4 [cytosol] + carnitine_C7H15NO3 [mitochondria] -> undecanoylcarnitine_C18H36NO4 [mitochondria] + carnitine_C7H15NO3 [cytosol]
   Genes: Pc22g00520

5. stearoylcarnitine/carnitine mitochondrial shuttle
   carnitine_C7H15NO3 [mitochondria] + stearoylcarnitine_C25H50NO4 [cytosol] -> carnitine_C7H15NO3 [cytosol] + stearoylcarnitine_C25H50NO4 [mitochondria]
   Genes: Pc22g00520

6. serine mitochondrial permease
   L-serine_C3H7NO3 [cytosol] <-> L-serine_C3H7NO3 [mitochondria]

7. pyruvate mitochondrial permease
   pyruvate_C3H4O3 [cytosol] <-> pyruvate_C3H4O3 [mitochondria]

8. propionate mitochondrial permease
   propionate_C3H6O2 [cytosol] <-> propionate_C3H6O2 [mitochondria]

9. isocitrate/malate mitochondrial shuttle
   (S)-malate_C4H6O5 [cytosol] + isocitrate_C6H8O7 [mitochondria] -> isocitrate_C6H8O7 [cytosol] + (S)-malate_C4H6O5 [mitochondria]

10. isocitrate mitochondrial permease
   isocitrate_C6H8O7 [mitochondria] <-> isocitrate_C6H8O7 [cytosol]

11. citrate/isocitrate mitochondrial shuttle
   citrate_C6H8O7 [cytosol] + isocitrate_C6H8O7 [mitochondria] <-> isocitrate_C6H8O7 [cytosol] + citrate_C6H8O7 [mitochondria]
   Genes: Pc20g08520

12. citrate mitochondrial permease
   citrate_C6H8O7 [cytosol] <-> citrate_C6H8O7 [mitochondria]

13. citrate/malate mitochondrial shuttle
   (S)-malate_C4H6O5 [cytosol] + citrate_C6H8O7 [mitochondria] <-> (S)-malate_C4H6O5 [mitochondria] + citrate_C6H8O7 [cytosol]
   Genes: Pc20g08520

14. phosphate/malate mitochondrial shuttle
   phosphate_H3O4P [mitochondria] + (S)-malate_C4H6O5 [cytosol] <-> phosphate_H3O4P [cytosol] + (S)-malate_C4H6O5 [mitochondria]
   Genes: Pc12g07430

15. malate/succinate mitochondrial shuttle
   succinate_C4H6O4 [mitochondria] + (S)-malate_C4H6O5 [cytosol] <-> (S)-malate_C4H6O5 [mitochondria] + succinate_C4H6O4 [cytosol]
   Genes: Pc12g07430

16. (S)-malate mitochondrial permease
   (S)-malate_C4H6O5 [cytosol] <-> (S)-malate_C4H6O5 [mitochondria]

17. (S)-malate mitochondrial permease
   (S)-malate_C4H6O5 [cytosol] + 2-oxoglutarate_C5H6O5 [mitochondria] <-> 2-oxoglutarate_C5H6O5 [cytosol] + (S)-malate_C4H6O5 [mitochondria]

18. 2-oxoglutarate mitochondrial permease
   2-oxoglutarate_C5H6O5 [cytosol] <-> 2-oxoglutarate_C5H6O5 [mitochondria]

19. succinate mitochondrial permease
   succinate_C4H6O4 [cytosol] <-> succinate_C4H6O4 [mitochondria]

20. succinate/fumarate mitochondrial shuttle
   succinate_C4H6O4 [cytosol] + fumarate_C4H4O4 [mitochondria] -> succinate_C4H6O4 [mitochondria] + fumarate_C4H4O4 [cytosol]
   Genes: Pc21g19470

21. fumarate mitochondrial permease
   fumarate_C4H4O4 [cytosol] <-> fumarate_C4H4O4 [mitochondria]

22. phosphate/succinate mitochondrial shuttle
   phosphate_H3O4P [mitochondria] + succinate_C4H6O4 [cytosol] -> succinate_C4H6O4 [mitochondria] + phosphate_H3O4P [cytosol]
   Genes: Pc12g07430

23. phosphate mitochondrial permease
   phosphate_H3O4P [cytosol] <-> phosphate_H3O4P [mitochondria]
   Genes: (Pc06g01110 or Pc20g07280) or Pc20g14390

24. ADP/ATP/phosphate mitochondrial shuttle
   ATP_C10H16N5O13P3 [mitochondria] + H2O_H2O [mitochondria] + phosphate_H3O4P [cytosol] + H(+) (energy metabolism) [cytosol] + ADP_C10H15N5O10P2 [cytosol] -> H2O_H2O [cytosol] + ADP_C10H15N5O10P2 [mitochondria] + phosphate_H3O4P [mitochondria] + H(+) (energy metabolism) [mitochondria] + ATP_C10H16N5O13P3 [cytosol]
   Genes: Pc18g02420

25. L-2-aminoadipate mitochondrial permease
   L-2-aminoadipate_C6H11NO4 [cytosol] <-> L-2-aminoadipate_C6H11NO4 [mitochondria]

26. lactaldehyd mitochondrial permease
   lactaldehyde_C3H6O2 [cytosol] <-> lactaldehyde_C3H6O2 [mitochondria]

27. L-asparagine mitochondrial permease
   L-asparagine_C4H8N2O3 [cytosol] <-> L-asparagine_C4H8N2O3 [mitochondria]

28. lauroylcarnitine/carnitine mitochondrial shuttle
   lauroylcarnitine_C19H38NO4 [cytosol] + carnitine_C7H15NO3 [mitochondria] -> carnitine_C7H15NO3 [cytosol] + lauroylcarnitine_C19H38NO4 [mitochondria]
   Genes: Pc22g00520

29. L-citrulline mitochondrial permease
   L-citrulline_C6H13N3O3 [cytosol] <-> L-citrulline_C6H13N3O3 [mitochondria]

30. L-cysteine mitochondrial permease
   L-cysteine_C3H7NO2S [cytosol] <-> L-cysteine_C3H7NO2S [mitochondria]

31. L-glutamine mitochondrial permease
   L-glutamine_C5H10N2O3 [cytosol] <-> L-glutamine_C5H10N2O3 [mitochondria]

32. L-isoleucine mitochondrial permease
   L-isoleucine_C6H13NO2 [cytosol] <-> L-isoleucine_C6H13NO2 [mitochondria]

33. nonanoylcarnitine/carnitine mitochondrial shuttle
   nonanoylcarnitine_C16H32NO4 [cytosol] + carnitine_C7H15NO3 [mitochondria] -> carnitine_C7H15NO3 [cytosol] + nonanoylcarnitine_C16H32NO4 [mitochondria]
   Genes: Pc22g00520

34. O-acetyl-L-homoserine mitochondrial permease
   O-acetyl-L-homoserine_C6H11NO4 [cytosol] <-> O-acetyl-L-homoserine_C6H11NO4 [mitochondria]

35. O-acetyl-L-serine mitochondrial permease
   O-acetyl-L-serine_C5H9NO4 [cytosol] <-> O-acetyl-L-serine_C5H9NO4 [mitochondria]

36. octanoylcarnitine/carnitine mitochondrial shuttle
   octanoylcarnitine_C15H29NO4 [cytosol] + carnitine_C7H15NO3 [mitochondria] -> carnitine_C7H15NO3 [cytosol] + octanoylcarnitine_C15H29NO4 [mitochondria]
   Genes: Pc22g00520

37. pentadecanoylcarnitine/carnitine mitochondrial shuttle
   pentadecanoylcarnitine_C22H44NO4 [cytosol] + carnitine_C7H15NO3 [mitochondria] -> carnitine_C7H15NO3 [cytosol] + pentadecanoylcarnitine_C22H44NO4 [mitochondria]
   Genes: Pc22g00520

38. pentanoylcarnitine/carnitine mitochondrial shuttle
   pentanoylcarnitine_C12H24NO4 [cytosol] + carnitine_C7H15NO3 [mitochondria] -> carnitine_C7H15NO3 [cytosol] + pentanoylcarnitine_C12H24NO4 [mitochondria]
   Genes: Pc22g00520

39. ornithine mitochondrial permease
   L-ornithine_C5H12N2O2 [cytosol] <-> L-ornithine_C5H12N2O2 [mitochondria]

40. orotate mitochondrial permease
   orotate_C5H4N2O4 [cytosol] <-> orotate_C5H4N2O4 [mitochondria]

41. oxaloacetate mitochondrial permease
   oxaloacetate_C4H4O5 [cytosol] <-> oxaloacetate_C4H4O5 [mitochondria]
   Genes: Pc21g07550

42. palmitoylcarnitine/carnitine mitochondrial shuttle
   palmitoylcarnitine_C23H45NO4 [cytosol] + carnitine_C7H15NO3 [mitochondria] -> carnitine_C7H15NO3 [cytosol] + palmitoylcarnitine_C23H45NO4 [mitochondria]
   Genes: Pc22g00520

43. L-methionine mitochondrial permease
   L-methionine_C5H11NO2S [cytosol] <-> L-methionine_C5H11NO2S [mitochondria]

44. L-proline mitochondrial permease
   L-proline_C5H9NO2 [cytosol] <-> L-proline_C5H9NO2 [mitochondria]

45. L-kynurenine mitochondrial permease
   L-kynurenine_C10H12N2O3 [cytosol] <-> L-kynurenine_C10H12N2O3 [mitochondria]

46. N2-acetyl-L-ornithine mitochondrial permease
   N2-acetyl-L-ornithine_C7H14N2O3 [cytosol] <-> N2-acetyl-L-ornithine_C7H14N2O3 [mitochondria]

47. myristoylcarnitine/carnitine mitochondrial shuttle
   myristoylcarnitine_C21H42NO4 [cytosol] + carnitine_C7H15NO3 [mitochondria] -> myristoylcarnitine_C21H42NO4 [mitochondria] + carnitine_C7H15NO3 [cytosol]
   Genes: Pc22g00520

48. L-tyrosine mitochondrial permease
   L-tyrosine_C9H11NO3 [cytosol] <-> L-tyrosine_C9H11NO3 [mitochondria]

49. L-valine mitochondrial permease
   L-valine_C5H11NO2 [cytosol] <-> L-valine_C5H11NO2 [mitochondria]

50. L-threonine mitochondrial permease
   L-threonine_C4H9NO3 [mitochondria] <-> L-threonine_C4H9NO3 [cytosol]

51. L-tryptophan mitochondrial permease
   L-tryptophan_C11H12N2O2 [mitochondria] <-> L-tryptophan_C11H12N2O2 [cytosol]

52. icosanoylcarnitine/carnitine mitochondrial shuttle
   icosanoylcarnitine_C27H54NO4 [cytosol] + carnitine_C7H15NO3 [mitochondria] -> carnitine_C7H15NO3 [cytosol] + icosanoylcarnitine_C27H54NO4 [mitochondria]
   Genes: Pc22g00520

53. heptadecanoylcarnitine/carnitine mitochondrial shuttle
   carnitine_C7H15NO3 [mitochondria] + heptadecanoylcarnitine_C24H48NO4 [cytosol] -> heptadecanoylcarnitine_C24H48NO4 [mitochondria] + carnitine_C7H15NO3 [cytosol]
   Genes: Pc22g00520

54. glycine mitochondrial permease
   glycine_C2H5NO2 [cytosol] <-> glycine_C2H5NO2 [mitochondria]

55. hexanoylcarnitine/carnitine mitochondrial shuttle
   hexanoylcarnitine_C13H26NO4 [cytosol] + carnitine_C7H15NO3 [mitochondria] -> carnitine_C7H15NO3 [cytosol] + hexanoylcarnitine_C13H26NO4 [mitochondria]
   Genes: Pc22g00520

56. heptanoylcarnitine/carnitine mitochondrial shuttle
   heptanoylcarnitine_C14H28NO4 [cytosol] + carnitine_C7H15NO3 [mitochondria] -> heptanoylcarnitine_C14H28NO4 [mitochondria] + carnitine_C7H15NO3 [cytosol]
   Genes: Pc22g00520

57. 4-methyl-2-oxopentanoate mitochondrial permease
   4-methyl-2-oxopentanoate_C6H10O3 [cytosol] <-> 4-methyl-2-oxopentanoate_C6H10O3 [mitochondria]

58. 5,10-methenyltetrahydrofolate mitochondrial permease
   5,10-methenyltetrahydrofolate_C20H21N7O6 [cytosol] <-> 5,10-methenyltetrahydrofolate_C20H21N7O6 [mitochondria]

59. 5,10-methylenetetrahydrofolate mitochondrial permease
   5,10-methylenetetrahydrofolate_C20H23N7O6 [cytosol] <-> 5,10-methylenetetrahydrofolate_C20H23N7O6 [mitochondria]

60. 5-aminolevulinate mitochondrial permease
   5-aminolevulinate_C5H9NO3 [cytosol] <-> 5-aminolevulinate_C5H9NO3 [mitochondria]

61. 5-methyltetrahydrofolate mitochondrial permease
   5-methyltetrahydrofolate_C20H25N7O6 [cytosol] <-> 5-methyltetrahydrofolate_C20H25N7O6 [mitochondria]

62. acetylcarnitine/carnitine mitochondrial shuttle
   carnitine_C7H15NO3 [mitochondria] + acetylcarnitine_C9H17NO4 [cytosol] -> carnitine_C7H15NO3 [cytosol] + acetylcarnitine_C9H17NO4 [mitochondria]
   Genes: Pc22g00520

63. butyrylcarnitine/carnitine mitochondrial shuttle
   carnitine_C7H15NO3 [mitochondria] + butyrylcarnitine_C11H21NO4 [cytosol] -> carnitine_C7H15NO3 [cytosol] + butyrylcarnitine_C11H21NO4 [mitochondria]
   Genes: Pc22g00520

64. carbamoyl phosphate mitochondrial permease
   carbamoyl phosphate_CH4NO5P [cytosol] <-> carbamoyl phosphate_CH4NO5P [mitochondria]

65. decanoylcarnitine/carnitine mitochondrial shuttle
   decanoylcarnitine_C17H33NO4 [cytosol] + carnitine_C7H15NO3 [mitochondria] -> carnitine_C7H15NO3 [cytosol] + decanoylcarnitine_C17H33NO4 [mitochondria]
   Genes: Pc22g00520

66. dihydrofolate mitochondrial permease
   dihydrofolate_C19H21N7O6 [cytosol] <-> dihydrofolate_C19H21N7O6 [mitochondria]

67. coproporphyrinogen III mitochondrial permease
   coproporphyrinogen III_C36H44N4O8 [cytosol] -> coproporphyrinogen III_C36H44N4O8 [mitochondria]

68. formate mitochondrial permease
   formate_CH2O2 [cytosol] <-> formate_CH2O2 [mitochondria]

69. dihydroorotate mitochondrial permease
   (S)-dihydroorotate_C5H6N2O4 [cytosol] <-> (S)-dihydroorotate_C5H6N2O4 [mitochondria]

70. FAD mitochondrial permease
   FAD_C27H33N9O15P2 [cytosol] <-> FAD_C27H33N9O15P2 [mitochondria]
   Genes: Pc22g17900

71. gamma-aminobutyrate mitochondrial permease
   gamma-aminobutyrate_C4H9NO2 [mitochondria] <-> gamma-aminobutyrate_C4H9NO2 [cytosol]

72. formyltetrahydrofolate mitochondrial permease
   10-formyltetrahydrofolate_C20H23N7O7 [cytosol] <-> 10-formyltetrahydrofolate_C20H23N7O7 [mitochondria]

73. 2-oxobutanoate mitochondrial permease
   2-oxobutanoate_C4H6O3 [cytosol] <-> 2-oxobutanoate_C4H6O3 [mitochondria]

74. 2-dehydropantoate mitochondrial permease
   2-dehydropantoate_C6H10O4 [cytosol] <-> 2-dehydropantoate_C6H10O4 [mitochondria]

75. 2-isopropylmalate mitochondrial permease
   2-isopropylmalate_C7H12O5 [cytosol] <-> 2-isopropylmalate_C7H12O5 [mitochondria]

76. 2-acetolactate mitochondrial permease
   2-acetolactate_C5H8O4 [cytosol] <-> 2-acetolactate_C5H8O4 [mitochondria]

77. 3-hydroxykynurenine mitochondrial permease
   3-hydroxykynurenine_C10H12N2O4 [cytosol] <-> 3-hydroxykynurenine_C10H12N2O4 [mitochondria]

78. L-aspartate mitochondrial permease
   L-aspartate_C4H7NO4 [cytosol] + L-glutamate_C5H9NO4 [mitochondria] <-> L-aspartate_C4H7NO4 [mitochondria] + L-glutamate_C5H9NO4 [cytosol]

79. glutamate mitochondrial permease
   L-glutamate_C5H9NO4 [cytosol] <-> L-glutamate_C5H9NO4 [mitochondria]